Protoporphyrin-IX biosynthesis in Shigella flexneri serotype 5b (strain 8401)

Class: Porphyrin-containing compound metabolism

Sub-pathway: 5-aminolevulinate from L-glutamyl-tRNA(Glu)
Step 1 of 2: Glutamyl-tRNA reductase, gene hemA (SFV_1224), UniProt Q0T5I5, EC 1.2.1.70
  (S)-4-amino-5-oxopentanoate + tRNA(Glu) + NADP(+) = L-glutamyl-tRNA(Glu) + NADPH + H(+) [RHEA:12344]
  Evidence for the pathway: by sequence model
Step 2 of 2: Glutamate-1-semialdehyde 2,1-aminomutase, gene hemL (SFV_0139), UniProt Q0T852, EC 5.4.3.8
  (S)-4-amino-5-oxopentanoate = 5-aminolevulinate [RHEA:14265]
  Cofactors: pyridoxal 5'-phosphate
  Location: Cytoplasm
  Evidence for the pathway: by sequence model

Sub-pathway: coproporphyrinogen-III from 5-aminolevulinate
Step 4 of 4: Uroporphyrinogen decarboxylase, gene hemE (SFV_4069), UniProt Q0SY03, EC 4.1.1.37
  uroporphyrinogen III + 4 H(+) = coproporphyrinogen III + 4 CO2 [RHEA:19865]
  Location: Cytoplasm
  Function: Catalyzes the decarboxylation of four acetate groups of uroporphyrinogen-III to yield coproporphyrinogen-III.
  Evidence for the pathway: by sequence model

Sub-pathway: protoporphyrinogen-IX from coproporphyrinogen-III (O2 route)
Step 1 of 1: Oxygen-dependent coproporphyrinogen-III oxidase, gene hemF (SFV_2488), UniProt Q0T273, EC 1.3.3.3
  coproporphyrinogen III + O2 + 2 H(+) = protoporphyrinogen IX + 2 CO2 + 2 H2O [RHEA:18257]
  Cofactors: a divalent metal cation
  Location: Cytoplasm
  Function: Involved in the heme biosynthesis. Catalyzes the aerobic oxidative decarboxylation of propionate groups of rings A and B of coproporphyrinogen-III to yield the vinyl groups in protoporphyrinogen-IX.
  Evidence for the pathway: by sequence model
